Organism: Mus musculus
Source: CORUM 5.0

Subunits:
- Fzd7
- Gnas
- Pik3r1

Complex: Fzd7-Gnas-Pik3r1 complex